# AR (androgen receptor) (part 1 of 2)

Organism: Homo sapiens
Source: HTRIdb
Content: experimentally verified transcription factor binding to human genes, grouped by technique and paper

Chromatin Immunoprecipitation coupled with microarray, PMID 20610535 (6571):
ZNF436, RASA4, APH1B, PSG4, TTI2, RYK, PLCB4, ADAMTS9, PCDHGB1, EFL1, SH3BGRL, NAV2, QSOX1, SPAG17, FBXL17, ITPK1, CYBRD1, STAT4, SNX7, ATP1B3, CXCL8, SUN1, ICE1, ST7, RNF212,
PDE1A, ERMAP, OR2F2, 729130, CNDP2, SHROOM2, AOX1, LRIG1, COL15A1, DHX16, ARGLU1, TNFSF18, ADGRF5, LRRC27, FKBP15, FTCDNL1, SMS, ENOX1, PTPRE, PARD6B, CTDSPL, TMEM156, CUL4B, CDH8, ARSJ,
CCDC86, SPTAN1, LURAP1L, PUM2, MIR450A2, TBX15, HOXB6, MYOM3, RPL3, JUN, HNRNPM, RIPOR2, PHLDB1, CHN2, NR2F2-AS1, FAM193A, ANKRD13A, FAM13C, ASAP1-IT1, FAM53B, ZCCHC4, GPAT3, CDH11, EIF2AK4, ACTA1,
SYNPO, ARID4B, MYBPH, DES, LAMA5, ZSCAN30, OR2B2, CAMTA1, MED26, ST6GALNAC5, PTK7, OAZ1, CLIC5, SOS2, KLF5, SQSTM1, NTN5, CYTOR, DNAJC13, SNORD4A, C10orf62, FAM241A, ECE2, GHR, CYRIA,
RPS6KA2, CDC5L, SHCBP1L, ILKAP, LIMS3, RHCE, PBX3-DT, DRC9, HOPX, H2AC8, SOX8, SVEP1, INO80C, NCOA7, KPNA2, RCSD1, ARSB, NUCKS1, PAX7, ADGRE5, PPP1R14C, STRAP, HERPUD1, TIPRL, TM2D2,
NHSL1, RGS2, LPCAT2, MIR137, STXBP6, LARP1B, CHCHD2P9, EDN1, SLCO3A1, MYO9A, FGF13, H2AJ, PCGF1, ALDH3A2, LINC00687, DAPK1, EPHA4, CCDC97, CDC14A, TMEM18, PPARGC1B, ATG7, SLMAP, TMEM51, KIF20B,
POFUT2, HABP4, ADAM12, RBM27, GALNT16, SEC24A, ATP11C, THOC2, SH3PXD2B, KTN1, COBLL1, PTTG1IP, ALDH8A1, PPP2R2D, STARD13, INTU, GLUL, SLC22A3, RAB11FIP1, EVI2A, MBNL1-AS1, GNS, SRL, KRTAP2-4, ZNF430,
SLA, GPANK1, PDE10A, H2BC11, REV1, PID1, VOPP1, WIPF2, TRBV18, TMC1, ACSS2, OR10J1, SRGAP3, DAPK2, LBX2-AS1, SLC19A2, LRIG3, AKNAD1, SOX21, C1orf141, SEL1L3, ZNF19, ABCA2, IKBKB, NGEF,
JADE3, HEYL, PCDHGB6, GPC6, NAA15, PRKAB2, CIMIP6, NUAK2, NUDT22, ZC3H7A, USH2A, UTP25, FYCO1, NTSR1, PIK3CB, UGP2, RAPGEF5, RPRD1B, STBD1, TRPT1, VCAM1, BAG4, ZNF395, GON4L, LINC00311,
NUDT19, SLC2A2, CCDC80, PRKD3, AFG3L2, ADRB2, IL17RC, AKR1B1, 644662, CLOCK, EXOC4, NFAT5, SCGN, PHACTR2, OARD1, FAM178B, PRSS12, MAP4, CCNG2, DLX1, HHIPL2, NGF, SECISBP2L, CSTPP1, ARMH3,
AFF3, SLC22A15, NPEPL1, GOLGA2P10, TXK, MRTFA, FIG4, NXPE3, SLC25A21, HTR2B, ZFP36L1, LPIN2, SOD2, IP6K3, PSEN2, COX10, KLF2, SNORD83B, DRP2, MIR27B, APOF, SLC38A1, C6orf62, CDC42SE1, MYH2,
MRPS10, SNX27, CDA, BPGM, SQOR, GAREM1, MPRIP, MET, SERINC3, NUP133, NDC1, MNAT1, CTNNA1, HSPB3, UBE2U, POLQ, SOCS5, ERFE, FOLR3, BTBD19, ADCY8, CNOT8, COLGALT1, TNS3, MTURN,
YLPM1, ZNF280B, HNRNPK, STK16, ACOT9, FAM180B, CLBA1, SGCE, POLA2, SCN10A, RANGAP1, SRP9, XKR6, VPS13B, FAM184A, CSRNP1, RSRC1, UBOX5, SHISA9, STYXL1, VAC14, SEPTIN2, TSN, TRAPPC3, GSN-AS1,
APPL1, ALG1L6P, SPTLC3, MTA3, SIRT2, SUCLG2, MPEG1, HIVEP3, 729187, EIF3H, NOP58, KIF24, ZNF474, PLEKHA7, GNA14, CEP162, RTL4, MIPOL1, MANSC1, ATOSA, KLHL2P1, LATS2, SMAD6, 400576, GRB10,
MAP3K13, FMR1, CAMLG, TNFRSF9, EZH2, SLC12A8, C18orf63, HK2, GNG4, LRRN2, CMKLR1, STX8, ACMSD, LRP5, SPG11, TTI1, APLP2, TCF4, LRRC34, TTC7B, TRPM8, SPDYE2, TGM4, C20orf96, LOC729296,
NARF, TMCO4, ZNF516-DT, RECK, SLC4A10, ANTXR2, ZNF146, BFSP2, ZNF48, APAF1, SH2D1B, CATSPERG, BFSP1, PLD6, CA10, HELZ, TMEM11, CDHR5, SAMD4A, PDE5A, TMEM40, TSTD2, PF4V1, DAP, R3HDM2,
ARHGEF9, KLHL32, KCNT2, NME8, INTS4, AJUBA, SLC24A3, ASIC3, SULF1, TLCD5, PYGO2, ERCC4, PHACTR1, CDK5RAP2, XXYLT1, RASEF, CPS1, PTPN4, GJA1, RGS18, NIBAN3, HEG1, SEC31A, HAO1, DNAAF19,
AFF1, LINC00381, METTL2B, FAM110B, SULT4A1, MIR663A, PARVA, NCOA6, REPS1, TTTY16, UFD1, KCNIP3, PSTPIP2, PITPNM3, LINC02898, TRF-GAA2-1, DCPS, DUBR, TOP3B, CELF1, JPH2, PRKCH, FAXDC2, ACTR2, PHLDA3,
CXCL2, ITGB3, EFR3A, NYAP1, THRB, YRDC, MCM6, FSD1L, ID3, TBC1D9, MYOM2, ACO1, C8orf44, ZCCHC7, RBM20, ASB9P1, AFAP1, LYST, ACKR5, PTX3, GYPC, HILPDA, MINDY1, TULP4, FANCD2,
GSN, MS4A18, ZNF366, LRP1, DLGAP1-AS1, DSCR10, GAPVD1, ZNF827, ANKRD34A, EIF4E2, TRAJ24, AGA, WDR19, BTF3L4, NT5E, DNAI4, TRIM9, SCGB1A1, NOMO1, KCNQ5, BMP8A, ARNT, NCS1, RHOA, OTUD4,
PALLD, NUFIP2, RORA, SNORA31, PCGF3, ITGB8, MUL1, TACSTD2, ERC2, FBXO47, GPN1, PTPRQ, ZBED8L, TNRC6B, UBE2O, TRPS1, ZNF281, BORA, SNORA63, DBI, PADI1, VXN, MYO18A, RNF113B, CMKLR2,
NAIF1, SYT1, FAM162A, GFOD1, BIN3, FCMR, COMMD1, RPS4X, DIP2C, DIPK1A, ORC3, VEZF1, OTOG, CASS4, ATG13, CAV2, CALD1, NFX1, PCCA, CARD11, STAG1, SAMD3, KLHL24, IRS2, SNHG17,
BTD, SLC11A2, RSPH6A, CCDC13, ADAMTS4, MMP10, AKIRIN1, VIPR2, MAP2K4, CSGALNACT1, FYB1, EEF2KMT, PIK3CA, ALDH9A1, SLC16A10, TDG, GNB5, CRYZL2P, RHOF, MSRB3, TRIM38, MYLK2, MAGOHB, UBXN11, MTMR2,
LRRFIP2, SOX5, DOT1L, PAICS, IKZF3, RPS12, CUZD1, ADORA2A-AS1, TTLL5, TMEM244, FBXO11, FCN3, SLC39A11, MKNK1, AVL9, TRIM69, UBXN4, EGFEM1P, LYPD3, H2AZ1-DT, PLAC4, CSRP3, EEPD1, TLCD1, EXTL2,
DOK1, ACSM6, IFIH1, COPA, RMC1, C1orf226, FBLIM1, SMC6, RGL1, PUS7L, PCNX2, SMG9, PPP1CB, USP34, MAPRE2, SMG7, RHOBTB1, HSD52, FMN2, TRIM56, TTC41P, RCL1, PSG11, BCL2L14, ARHGEF6,
CYB5R4, ACE, BCL9, PKD1L1, FAM86GP, 644058, BTLA, SPRY2, MSI2, FABP5P9, FNDC1, SEC24D, PCDHGC5, TSC1, TFAP2E, CRLS1, ZSWIM6, PLXNB1, ZNF592, TRAV36DV7, CLIC3, ROCK1, GTF2IRD2B, RGPD3, PSMB2,
MAML2, PROSER2, ZBTB43, CCZ1, LPAL2, MID1IP1, COG5, MACROD1, H1-6, DNAI1, TRIM59, TP53INP2, CSNK1G1, IKBKE-AS1, SKI, ATP6V0A1, ABHD5, RALGPS2, LCE3B, NOMO2, KCNMB2, PPP1R3C, PDZD8, LDLR, SGPL1,
UMODL1, SNORD80, WTIP, NUP93, IFT57, H3C6, NOX5, ADGRG7, PBX3, C1orf122, BAG2, SACK1C, DEPDC7, MAP4K4, FBLN2, BACE2, MSL2, DNAH10OS, GOLM2, PHKG2, KIF9, GLDC, SNORD114-12, SMIM11, LASP1,
NOX3, PPIP5K2, EPHA8, DSTNP4, ST8SIA5, MSS51, SNORD75, RABL3, 729275, CGGBP1, PIGP, OXTR, RASL11B, KIF13B, H2AC4, ADAMTS19, MIR542, SNRK, STK32B, PPP1CC, SRGAP2, TCF12, FOXN3, CLHC1, CACNA2D3,
WNT5A, GTF3C5, IFI44L, ABCC4, PITHD1, MIRLET7D, ATP1A1, HAUS2, SAFB2, JUNB, LTBP4, CHRNB1, TAAR1, NEXN, ATG5, SH3BP5, C1QTNF7, FMNL3, SNX33, NOC4L, ZNF771, SUSD5, PSMB7, MICAL2, PTPRC,
ALS2, MAP3K4, KCTD3, SYNPR, RNF185, PSMA5, LINC01089, GOLGA8T, EHMT1, HSH2D, OSBP, TIMP2, KAT7, NABP2, COL4A1, FAM86B1, RTKN, ANKK1, SEZ6L, FER, FOXJ3, VPS41, ADARB2, RELL2, CXCL13,
MYF5, CMIP, LYPLAL1-DT, LOXL1, STXBP1, SGTA, LARS1, TMX4, ARRB1, MFHAS1, HDAC9, FAM86EP, CES2, PCID2, PDGFC, KLHL5, RGS20, LINC00330, EVC2, KHDRBS3, CFAP299, TMEM255A, ARID3B, ACSL4, SNORD42B,
AIFM1, 283588, CHSY3, H4C9, GLB1L, HMCN1, RPLP1, MGAT4C, COQ2, ZNF620, SMAD9, TMEM217, PLIN2, SHB, CCDC149, PCSK7, ACOT7, PCDHGA4, FAM174B, HSPG2, TBCK, UBQLN2, PFN2, 55389, KCNJ5-AS1,
NFIL3, USHBP1, LYRM4, ANKRD13C-DT, SOHLH2, NBEAL2, MIR23B, FHAD1, BOD1L1, SENP8, ETV4, SNORD66, TRBV15, RAB33A, TANGO6, NPTN, DPF3, GK5, TTC21A, STAMBPL1, PKHD1, 730256, HDC, ABCA10, ATAD3B,
VPS37B, PCDH19, DPT, DAGLA, CNGB1, LYPD6B, CSF3, SNRPB2, CNST, OSBPL6, PRRX1, ELL2, CLYBL, AAGAB, DCUN1D4, HMGN4, TRPC4AP, STXBP5-AS1, NCAM1, TRAJ19, IGFBPL1, RNF144B, LINC02603, SCAPER, RND3,
ILDR2, GALM, HNRNPL, ATP5F1E, RNPC3, TRAJ31, NDUFAF2, RERG, MIR19A, ANK1, DENND4C, MYNN, TNIP1, ATAD3C, OLFML2A, SLC26A4, EGLN1, LRP2BP, MYOZ1, ASTN2, MORF4L1, PEA15-AS1, LUZP1, TCP11L1, NCBP1,
LAMA4, STOX1, LINC00607, CHST3, WDR48, FSTL4, TXNDC9, KDM1A, MIR29A, TSPAN15, LBH, PANX1, GARIN4, MYO9B, ROPN1B, CCDC9B, COL16A1, ILF3-DT, RXFP2, APPL2, SNORD121A, SORL1, ENTPD4, SPAG11A, SIK2,
KPNA4, ARMH4, NPSR1, HOXC9, HDGFL3, PLCL2, ZMIZ2, ITGA5, GPR3, LUC7L3, SOX6, EVI5, SIM2, ATP1A2, BOLA3, SNORA81, SH3TC2, GNAI1, SRRD, TUBB, FARS2, SLC25A18, MAT2A, SEPSECS, ARMH1,
ICE2, CDC7, RASSF5, NPNT, S1PR1, TXNRD3, MAN1A1, HLA-DOB, SFRP4, MOV10, PXDC1, SPEN-AS1, WARS2, ZBED1, ZSCAN16, STKLD1, DENND1B, RAD21, PDCD1LG2, TTN, IMPG1, ADIPOR1, ZNHIT1, WNT2, DNASE1L1,
H3C12, DHRS12, ERG, STN1, ARPC2, IFIT5, KRTAP1-5, RARB, RETREG1, ATF3, EVI2B, SLC10A7, CRYBG3, WHAMM, CHRNB3, LINC02909, TLR2, IL12A, ROR1, FHOD3, MDM4, PLET1, LENG9, PARVB, ADAMTSL1,
SLC7A5, SUGT1P4-STRA6LP-CCDC180, CD226, TPCN2, IL18, KIF27, F2R, ZNF782, ACADM, KLHL2, TRIB2, ZNF674, RBBP4, PKP1, GPC5, LPCAT1, BRINP2, ADAMTS7, TRV-CAC1-3, OPN3, KRTAP2-2, MIR30C1, PACS1, DENND5B, HIGD1A,
STARD3NL, IL1R2, DGCR2, TRAF3IP2, RINL, THRAP3, SYTL3, TSPAN18, BDH1, HM13, EID1, DNAL1, HARBI1, PRR34, RMND1, ZSCAN26, GABRB1, SPIN4, FBXL5, SLC4A7, FTO, C1orf174, HNRNPUL1, SVIL, PI4KB,
TMEM39B, POGLUT3, ARHGEF40, DESI2, SLC41A1, RELCH, CA5A, PFKFB2, ESYT2, PKP4, ARHGAP29, RP1, PIK3C2G, ANKRD44, RBM5, DYM, SORCS2, GCNT1, CAD, SIX1, PRMT9, MTCL1, OLAH, NDUFS6, PPP2CB,
ST3GAL6, POLK, SLC2A8, SNORD114-17, MIR221, SRP72, SLC25A27, NUDCD3, ABLIM3, INSR, EPS15, SYT13, LIX1L, BABAM1, NR5A2, AFDN, PHIP, SLC25A13, KCNMA1, CRK, CCIN, XYLT1, HTR3E, TSPAN3, GLIS1,
730257, NPIPB1P, GFM1, RNF121, NDP, LOC148696, PREX1, PIPOX, TNFRSF1B, MIR2052HG, MAFF, H4C3, DENND4B, CLEC3B, ZNF697, ITGB6, NID2, PRDM2, LINC01556, EEIG2, CFAP57, NECAB3, PPP2R2B, EPDR1, FAM13A,
SPATS2, C22orf39, MEF2C, TMEM181, FGF2, TSPAN2, CCNQP1, AMOTL1, MORF4L2, NCAPG2, PTPRD, SH3BP1, LZTS2, C10orf67, BAZ1A, APCDD1L, PSMB1, RNF13, MAFA, DSE, EXOG, LINC00640, VWA8, PRLR, TP53I3,
CDK2AP1, PABPC1P2, NRDE2, NUDT13, ZKSCAN3, SRPX2, CLMP, BOC, GNB4, LANCL2, RB1, RLF, TRAF1, TXNRD1, DPM1, SLC2A5, NME1-NME2, SLC6A6, GLS, ADPRM, ZBTB18, XPR1, KU-MEL-3, TUBB1, MIR129-1,
AZIN2, MERTK, DOCK2, CNPY4, SZRD1, PDXDC1, IL21R, REV3L, DCDC2, IPCEF1, GABRR2, TTF2, BRD2, SUCLG1, ATP6V1B2, PRKG1, BAIAP2-DT, RNF157, SLC25A26, CTBP1, NEK8, COL6A6, LIF, C8orf34, MMP20,
YTHDC1, SMPX, ACTN1, SAMD9, CRYZL1, CD8B, MFFP2, ZNF565, RAD18, KCNE4, CDC42EP3, SMIM43, SNORD61, SNX8, TSLIG2, PSEN1, SPECC1L, IER3, WWOX, SNORD101, BCLAF1, GPRC5A, TBC1D10A, IPO11, SAXO6,
C11orf71, RAP2B, COG7, PTPN12, DNM3, ZNF618, RELL1, NRROS, NPHP1, ZNF143, PLEKHF1, PNMA8A, FBXO8, DNAJC18, NUP188, RALYL, SLC16A12, 29053, CALCRL, ACOT11, DNAH7, PRELID3A, TRAPPC12, CES4A, RPP30,
NOTCH2NLA, THUMPD2, TICAM2, DIRC1, NOLC1, CCBE1, TOP2B, GRHL2, MUC13, DROSHA, GATAD2A, IGLC2, ACAN, FNDC9, MAGEA13P, CHCHD6, FLVCR1, RBM24, ZFYVE9, HIC2, GGT7, PHC3, DHX15, C7orf33, IGLJ1,
RUNX1-IT1, SWT1, TTC39B, ACP4, CRYBG1, TMCO5A, AGPAT5, MIR190A, TDRD1, PRKD1, PPP2R1A, 729324, VMP1, KCNU1, 730184, TRABD2B, CEP152, LPXN, WDR44, SLC4A4, IL1RAPL1, MAEL, ETS2, FLRT1, GOLGB1,
NBN, SKIDA1, IL4R, L3MBTL4, TNNT2, LINC02363, GGN, ATP10D, MRPL45, NRCAM, SMARCA2, EDNRA, RGPD5, NMT1, DDX17, GNL2, 89919, GARNL3, TNNI1, RPL13, ENG, NPAS4, TTC32, ACP6, BIRC2,
CMTM7, PHF13, VSIR, CTNNB1, DYRK3, CITED1, PDZK1, AKIP1, FBXL13, BCAT1, CLK1, PRRC2C, PCDHGC4, DCBLD1, 647115, MIR138-2, MIR554, NR2F2, PSME4, CREB5, PTCH2, GPA33, UTRN, CRYBA1, TNS2,
AKR1B10, ANXA8L1, TRIP4, PIK3R3, SEMA5A, MAST1, SYNJ2, NPIPB4, MIR222, CNGA3, FAM9C, FAM222B, SDC2, AIDA, FNBP1, CIAO2B, TOX2, CHD3, SLC24A4, RSL1D1, CHRNG, MICB, AKAP9, OIP5-AS1, G6PC2,
C2CD2, PGBD2, DDAH1, EZR, ASPHD2, GABPB2, TSPAN5, FERRY3, SRRT, SNORD114-19, GLP2R, PCED1CP, HOOK2, IL6-AS1, PIK3R1, S100A2, SUPT5H, NEK9, HSF2BP, NCKAP1, AQP3, FSIP1, CLCN3, MIR423, ZNF184,
C6orf141, USP46, ERMP1, KANK4, GHSR, PGM5-AS1, MIR155HG, EGF, RIMS1, RPL23AP25, NFIC, CAMK2D, LMTK2, RPL21P44, SKP2, VEPH1, ST3GAL4, EGFR, CFH, GLRB, MYO1D, SEPTIN9, PFDN1, BEST2, TRN-GTT6-1,
EXOC1, ARHGAP5, TENT5A, SLC9D1, SYN3, TSPYL4, CXXC5, NABP1, MYBPHL, TIGD1, NAGS, HOXB-AS3, KNCN, LINGO4, FOSL1, TBC1D22B, BMP7, NTNG1, ARL15, GRAPL-AS1, PCDHGA1, LRRC58, EIF5AL1, CHST15, PDLIM1,
DLG3, SERPINA1, EIF3E, CSRP2, MBD4, NAB1, ZNF655, FAM24B, MIDN, PTCH1, NCOR2, PRKY, EIF3C, RTEL1, BTBD3, TMEM43, ALDH1B1, TMEM130, VTI1A, KCNK12, ZNF32, LIMD1, COBL, PITPNC1, MLLT11,
DBT, DYNC1H1, CDYL2, GTPBP10, RPL18AP4, ABCE1, CX3CR1, PKIG, RAD23B, GPR107, BNC2, MIR99A, KAT8, CIMIP2B, ZNF644, ADAMTS18, VEGFC, PTPN1, ARHGEF26, TNK2, REG4, SAP30BP, CALU, TMCO5B, SLC43A3,
YAP1, SLN, EGLN2, TSPAN19, OSBP2, GMNN, LINC00619, DARS1, CAMK2B, GCK, SEC63, PTGER4, ACP1, BHLHE40, LINC00452, SLC26A8, RAB8B, AHCYL1, UQCC1, TBC1D19, LDC1P, MIRLET7A2, ARSL, GAS7, IKZF2,
PPP2R5C, CAMK2N1, MSTN, MAGEB17, SAMD4A-AS1, PTPN3, IPO9, GGT5, ANGPT1, ADTRP, TRBV11-3, SPATS2L, TBCD, BDKRB1, AP4E1, SLC9A7, RRAD, WDR27, THAP9, RPL18P4, ANKRD29, EDIL3, LIPC, PRKAG3, GORASP1,
CCDC117, UGDH, OPHN1, LGMN, TJP1, CCNA2, SCFD2, PTPRU, RFX2, SCARNA16, DYSF, ETS1, PLCG1, LEPR, SNORD81, GDI2, MAML3, EMC3, XPO1, GRIK1, MFAP1, MDFIC, DGKD, RBBP7, PTPN9,
ABCC2, OGFOD3, OR9A2, SRSF1, GUCY1B1, HIC1, ALPL, FERMT2, HTR1D, SLC28A1, AMN1, TGFBRAP1, TXNDC11, EPC2, CSNK1D, RBM3, SERINC2, KLHL14, HNRNPA1, HP1BP3, TUT4, MAP7, POGZ, YBX3, NPC1,
H3C13, GNG12, TM4SF1, LINC00319, PALMD, MB, SGK3, MIR125B1, GBP2, CCDC141, WDR43, CHMP6, MIR103A2, RARA, LINC00052, AGK, SNHG20, RPL7P46, LEMD1, ADCY9, SYNJ1, ALOX5AP, APOO, RPS6KA5, USP7,
SMIM20, METTL27, NPEPPS, TRDMT1, STRIP2, DLL1, MNX1, NPR3, GPATCH8, RNF111, SLBP, TMEM101, CC2D2A, CFAP58, LHX6, GPSM2, AK4, SLX4IP, LRRC49, NTPCR, NARS2, GIN1, SNORD114-16, MAPK6, MAPK1IP1L,
TMEM178A, NXPH3, CCN4, UMAD1, AHCY, PRSS30P, WBP4, UBE2J2, KIF23, PHYHD1, CS, ARL6IP5, MEIS1, RNF182, ANKH, ZNF792, ZFHX3, PPP1R1C, DDX60, RAB34, RASSF8, VAMP8, 200317, REEP3, PRAG1,
CFL2, MAP4K3, HORMAD2, WEE1, PDS5A, SYNE1, IKBKE, MYO1F, CFAP95, GNA12, SSB, AK2, SCT, SNX25, MYLK4, MRPL50, AP1AR, MTF2, ZBED3-AS1, SLC16A1, CASQ1, RABL2A, INVS, ARF1, RAB3B,
H3C3, ANXA6, TMEM150A, AOPEP, ADAM17, PRR5-ARHGAP8, ZNF638, MIRLET7A1, ZFP30, ACOXL, STARD6, SPAG1, TRIM55, FUT8, CCK, USF3, ZSWIM2, ADAMTS16, SPON2, USP4, NXPE2, PLEKHJ1, ATF6, CEP97, MRPS6,
PEA15, KLHL21, RAP1GDS1, CTDSPL2, USP13, XRN2, PUM3, POLR2M, TERB1, UBL7-DT, WDR59, ARL6IP1, RTN2, PAAF1, ELAPOR1, C16orf46, MCFD2, TEX46, MSGN1, HDX, ZNF397, MAPK4, TTTY14, COL8A2, SMCO2,
CTDSP2, RGS1, MIR218-1, CLTC, MIR649, GPR176, LGR6, SLC7A1, CCDC3, COL11A1, ITGAV, SLC12A3, FAM111A, GCOM1, NR4A2, CYTH1, ITGB1, DPH2, ME1, SYT2, MAP2, ERVFRD-1, ELOVL6, KIRREL3, MKRN2,
ARHGEF7, CNTN5, MED29, SPINT2, ANKRD28, TMPRSS11E, GNAS-AS1, B4GALT1, ANXA4, KCNIP2, DZIP1L, RFC4, OSTCP1, ARID5A, TMEM268, GDPD4, NALCN, ZNF532, ART3, ABCA4, HS6ST2, METTL5, NF2, LEKR1, GLYCTK,
LIN7C, POLR2J, ESF1, UGGT1, SUSD6, MCTP1, SNORD50B, TRUB2, MDN1, APOM, ATP13A3-DT, NAF1, ABCB11, PTPRG, TTC7A, EHD4, NOP2, UGCG, RSRC2, TNFSF4, PHEX, LCE3D, FLJ42393, MAP2K5, NRXN3,
SLC1A3, GNAI3, PDPN, GPR87, MATR3, APOBEC2, TMEM236, TACC1, SAE1, ATP13A2, TBC1D2B, BTG3, PLAAT5, ASIC4, DIAPH3, ALDH1A3, SLC60A2, FBLN1, MED24, NQO2, GARIN3, MLIP, LOC389199, HMBOX1, NWD2,
CD28, MOXD1, DENND6A, CDH4, KPNA6, LCLAT1, ATP2B2, TMBIM4, RCN2, RAD51B, GPR84, GNB1L, ERC2-IT1, MAP3K20, GALNT13, SNORD2, AP3S2, 401098, ZNF683, 644083, RUBCN, PPIH, PDCL2, EBF1, SNX30,
DMD, MIR216A, ARRDC4, DIS3L, LINC03034, E2F5, BTG2-DT, ERBB4, SNORD78, HMG20A, MOSMO, ANP32CP, SLC35F2, LINC03042, SSUH2, CD274, TLX2, IGSF3, ATXN2, RAB10, SNHG6, ADAMTS17, PGCKA1, ADAMTSL4, PLAT,
UBE2H, CAPSL, ABTB2, LYPD6, DRC10, RIC8B, FANCC, DNMT1, LINC01588, DSTYK, NOMO3, PPP1R15B, NXNL2, DISP1, CHD9, PLCB1, SOX9-AS1, DDX60L, ALG14, MECP2, CFAP97D1, IFNLR1, RREB1, MRPS28, EIF4G3,
ADD1, DYNC1LI2, CAPN2, KCTD9, MIRLET7A3, CALM1, DDX51, TCF7L2, FSTL1, FBN1, MTHFD1L, NXN, TBC1D12, ABCF1, KIAA2013P1, ARL14EPL, ARIH2, POLR2A, ARHGAP26, HECA, BKGD, SDCCAG8, MINDY4, TMEM47, EIF2AK2,
TP53BP2, SNORD114-20, ERG28, SNORA7B, VCAN, ZNF507, TRIL, PSMD1, TSEN15, C9orf85, ZNF516, TRAF3IP2-AS1, AP1B1, PCOLCE2, TMEM44, ST8SIA4, FLVCR1-DT, YIPF1, SIM1, METTL15, RASA3, MYOM1, HAUS8, ADAMTS12, HNRNPC,
UMODL1-AS1, SYNCRIP, EMP1, GREM1, STARD7, GALNTL6, MARCHF1, SSH1, SLC22A1, KCNIP4, TIAM2, MIR92A1, MX1, GALNT7, MIR29B1, WDTC1, HAUS6, TBX18, FNIP2, CPVL, ACBD6, ATP2A2, 644173, PLA2G12B, HPS3,
ASIP, SNORD88C, MACF1, TIMP4, NHSL1-AS1, NOTCH2, DYRK2, PTHLH, C14orf93, DTL, SEC61A1, CCDC51, C1R, IQCH, SF3A2, UNC5B, CFAP45, RASA1, ZBTB40, PSG5, RALGAPA2, IGFBP3, HTRA1, SDC4, UHRF2,
COL4A3, TNFRSF8, IARS1, AMOTL2, ANKRD36B, KALRN, PECR, DCBLD2, BRWD1, ZBED11, SEC16B, SAXO2, GLIS3, WDR7, SLC66A2, NIPAL4, NKAPL, CYP19A1, LRMDA, IL19, ZSCAN31, RSPO3, SNCA, KIAA1958, SIPA1L2,
PDE1C, ZNF148, NSRP1, TEX35, RHOB, ZBED10P, COX17, CMTR1, SCHIP1, ZNF438, COA1, SLC31A1, SH3GL1, CPED1, RP2, ALDH1A2, PPP4R2, FNDC7, NT5C1A, C11orf86, TPM4, ARHGAP18, RNF214, BCAN, ENTPD7,
DTX4, HERC2P10, H1-3, ABCA1, HDAC8, PRSS23, RAP1GAP2, TAB2, CDH2, GPD2, C4orf51, MESD, BRMS1L, TOX, SPMIP3, CDKN2B, VMA22, PLCE1, ITGB2, ASB3, EEF1G, PIK3AP1, MYO3B, IGFBP7-AS1, CABIN1,
GLI3, RIPK4, WIPF3, LRP11, MIA2, KLF3, DNAAF10, 648570, WDFY3, MPDZ, VPS36, RPL10, FNTB, C5orf63, 442092, CHI3L1, SLIT1, SNORD114-25, HOXB2, CNKSR3, ARFGAP3, IGLV2-23, CCDC146, NNMT, KCTD1,
NFIB, KLF9, PCBP3, BCKDK, PMS1, POLN, NCOA1, PRCP, LINC02915, MYL12B, GSK3B, BANP, SATB1, SMARCA1, MALT1, H1-2, ESR1, KIAA2012-AS1, GALNT10, H2AC12, B3GALT5, SRD5A3, SNORA18, CIDEC, H2AC18,
ZFX, GPRACR, SYTL2, SATB2, EBLN2, PCDHGA5, ZDHHC7, ID1, IPO5, PPP2R5A, FAM32A, ALCAM, SNORD139, MCPH1, TSLIG1, NBAS, GALE, SUMF1, KANSL1L, GBP7, PLA2G4D, BICC1, LDLRAD3, TDRD9, IKBIP,
ATP5F1D, JAGN1, SPTLC2, PUM1, RASSF4, NEBL, ERCC1, TEX56P, KIAA0319L, CGN, TNFRSF10A, CLTCL1, DOCK9, RUBCNL, ACTRT3, PCDHGA7, RAD23A, FANCI, NFKB1, NUDT6, PTBP3, C4orf54, RASL12, MEF2D, LTBR,
CILK1, NXPH2, METTL4, NACA, ORMDL1, HOXB8, MYO1B, RORC, SNTG1, UBAP2L, SORT1, SURF2, SNRPN, SLC38A6, LINC01341, C18orf54, MIR196A2, TPT1P8, TMEM100, SMG1P7, PRELID2, ITSN1, ARHGEF38, LINC01376, MND1,
HSF2, THSD7A, IRF2, DNAAF9, B9D1, TMEM108, NOCT, CYP1B1-AS1, ASB5, SHQ1, KIAA2013, TP73, GSG1, TDRD6, ANKRD55, PTMAP11, IFNGR2, THRA, MIR663AHG, HVCN1, SNORD114-7, C3orf52, OSER1, WASF2, DYRK1A,
AKAP10, ATP9A, EXOSC10, STK11IP, EFCAB5, CRNDE, SPIRE1, RPL26, PRUNE1, LINC02783, CCDC85A, NLRP1, CELA2A, FUT4, ME2, ZNF280D, CMTM4, TANC1, PIP4K2A, TOP1, IL15, JOSD1, PRKCE, BCAS1, APOLTP,
TNFRSF19, B4GALT5, VGLL4, CYTH3, CCDC190, ACVR2B, BCOR, ERCC2, TNFAIP8, TEDDM1, ASIC2, CACHD1, KDM4A, CNGA1, SNORA1, APBA1, PUS10, MLH1, RIN2, METTL13, MB21D2, TMC7, KITLG, 727721, KIF17,
H2BC18, TIE1, USP53, COL24A1, PPIAP19, HECW1, ISCU, MYO10, RTN1, CDK5, TMEM131, H4C2, ERAP2, CDK5R2, SNORD50A, MFSD2B, H6PD, ECM2, FEM1C, CALR, GDPD5, PYY, AADACL4, ATRIP, PTGFRN,
LEPROT, SNORD114-10, TRBV12-4, SLC35D2, SELENOF, COPS8, SGCD, GRB2, RRM2, SLC3A1, GASK1B, PARN, MOK, CDK6, PELI2, PDE7B-AS1, SBF2-AS1, LINC-PINT, ACAP2, UBAP1, MYT1, CHRM5, MRPL24, CBFB, ATG14,
BCL9L, CA9, IL17RE, LINC00907, COL21A1, 727820, SIL1, TRAV35, SNTG2, SLC17A5, SMIM19, RALGDS, HEBP2, SPATS1, SEH1L, CNR2, PGAP1, SERAC1, RPTN, ARMC8, PXK, PDCL, ACTN4, KCNK3, SNAPC1,
FOXL1, FRMD3, S100G, NRM, RSPH10B, NUP153, B3GAT1, GFRA1, IQSEC2, STAU2, ETV5, FEZ2, BMF, COL19A1, AADAC, PNO1, SNORA70, MIR205, GLRX, ITPKC, SERINC4, PITX2, LENG8, RASSF9, WDR82,
MAB21L3, OLA1, TRIP11, RPL23, TAF8, SAT1, NFATC3, PHLDA1, FAABTP, GFPT2, CNIH4, DYNLT1, CREG2, GBX2, TUBA4A, COL18A1, CAVIN4, H4C16, PPBP, DCLK1, RTN4, MIR181B2, LRP6, ARIH1, CCDC110,
SERPINB1, SMURF2, MAP3K8, TSC22D2, ICA1L, KIAA0586, TRAJ15, RIT1, SLC12A9, CP, IL1RAPL2, KLHL4, SIK1, ZBTB41, ARFGEF2, DLGAP1, N4BP1, LMO3, CHIT1, FZD2, NHEJ1, HNRNPR, PLOD3, ATXN10, RAPH1,
NREP, OXCT2, WWC2, FAM120C, RAB5C, RPN1, SMC5, EMB, PTPN13, PRIM1, NEDD4, CCDC71L, HS3ST3A1, RUSC2, CARS2, YWHAH, RFC1, SLC22A23, ZBTB24, SMTN, PCDHGA3, TMPRSS11D, ABCC8, ARID2, KLRD1,
ACSL3, PPM1H, KPNA5, APCS, CGB7, MEIS2, MTRF1L, CCDC148, MTMR7, DPY19L1, SYT14, TRAJ20, MAP2K1, CELA3A, ECT2, MYO7B, TM4SF18, TPM1, ABHD6, RAB11B, SMAD7, ADNP, SLFN5, METAP1, VSIG8,
FARSA, RNF150, FPR1, MYO6, SNORD68, MAGI3, TRIM52, IER5, SNORD42A, RNF217, EVA1A, COPS2, SULT1C5P, CD82, TRAJ18, NEK1, YTHDF3, IGLV3-21, BMP8B, SIK3, PRTG, STX16, PTMS, BIN1, ITGBL1,
401459, MSANTD2, ANAPC1, HDLBP, SNX5, DPYSL3, TLE1, HTR1B, C1orf198, GAS5, STX12, GPR63, ATXN1, PCMT1, SPEN, OR10S1, RAB32, AMBRA1, CFL1, BBS7, SLC6A15, POLR2J3, THSD4, STAM, ZNF699,
TRIM66, PCNX1, COPB2, SSBP2, BTBD1, TMEM163, SNORD114-9, B3GALNT2, ARCN1, EPB41L5, NEUROG2, AOAH, ITPRIPL2, FAR2, ITGAE, FRYL, IRAK2, COX11, MIR133B, STK31, NAV1, ARRDC3, CCNY, PSMC1, PXN,
SYNPO2, RPL6P19, ARHGAP8, COL4A6, LMLN, HMGCR, PKD1L1-AS1, STOM, FAT1, DRD4, RNF222, RALGPS2-AS1, TMEM123, LRRC28, LSM10, CNBP, RPL23A, SLC25A43, WWC1, MAP7D1, DBNDD1, RAB44, GOLGA6C, CLIP4, CAMK1G,
SNORD114-31, EPS8, POLR3GL, ANXA8, PDZD7, NF1, WSB1, DPYD, MAST4, MED12L, CDYL, CHAMP1, COL5A3, JDP2, TXNIP, F2RL2, PIF1, HCRTR1, C2CD5, MFF, CEP83, FBXL7, NUP43, SLCO5A1, AKAP6,
PDCD4-AS1, TOPBP1, PHF20, SAMD8, UBE3C, FBXO32, MTR, GOLGA8N, CARD10, BTBD9, SREBF2, PTCHD1, LINC02910, REN, KDSR, BLOC1S1, ITGA7, SYT8, SELPLG, TBC1D5, STMN1, RASGRF1, KIAA1586, TRIO, ATP8A2,
RASSF3, EMP2, TP63, MTFP1, MYH14, STK24, RASAL2, CBR4, MAPKAPK2, POPDC3, C1orf21, ADAT2, L3HYPDH, SH3BP4, ANKRD33B, MID1, PLEKHG7, LAP3, MESP2, TENT4B, EFEMP1, TRIM71, ATP8B1, MZT1, ALPK2,
MLPH, GEN1, RCHY1, TBC1D4, SERPINA2, CDKL1, CAMKMT, TBC1D22A, NDEL1, TUT7, CNNM1, ACTR1B, MATN1, LBR, APLF, ITGA6, CACNA1D, SNORD6, PPM1F, NLGN4Y, XKR8, SEC61G, SOX9, FBXO9, UBE2V2,
CHSY1, COMTD1, OPA3, TCF7L1, UBTFL5, CDC27, LLPHP3, TMEM14C, PLPPR2, PIN1P1, KCNE1, NLN, ADAMTS1, AP5S1, SCYL3, PLA2G6, RPS6KC1, SHOC2, SETDB2, PPEF1, SLC36A1, JAK1, KCTD10, GET3, CEP170,
KCNK2, B3GNT5, KIAA0319, HMGA1, LOC284912, ZNF385D, RGP1, FXR1, NIN, TRPM1, SYTL5, SLC35D4, KRCC1, NFKBIL1, KRTAP4-8, PSMC4, BEST3, PTBP2, SERTAD4-AS1, DR1, CNN2, GTF2IRD1, KIF13A, DHX35, RANBP6,
CHCHD3, PAK1, INPP5F, TMEM233, HDAC4, ATP5PO, GYG1, LNX1, PIWIL2, GLIPR2, SH3BGRL3, CTSB, ZMYND8, AK5, GBP3, ZEB1, SFSWAP, HMGB3P24, IQCK, CLUL1, PTPDC1, PINK1, INA, WDR75, DECR1,
TRAM2, RDX, PRKX, SENP6, NR3C1, CREB3L1, USP25, KCNAB1, KIAA0513, ATF6B, LRRC61, ZNF451, MAD2L1, CTSC, CIAO2A, MBP, H1-8, PGS1, PHF11, ARHGAP31, ADAMTS5, ITCH, MAPK10, RPS18, C11orf52,
OLFML3, OIT3, GET1, PCDHGA8, CCDC136, CDS2, ENPP3, AHRR, RPL35A, PTGR1, GIT2, ENPP1, RALGPS1, ZNF639, BID, CDH13, GALNT15, PLEKHO1, PPM1K, AFF2, L1TD1, LOC728667, PM20D2, SLC25A24, SFXN2,
PRDM8, TMEM253, LINC01116, CDKAL1, EXT1, RAPGEF2, ALKAL2, CPPED1, FOXN3-AS1, RPL29P31, DOCK7, PDLIM3, CPA5, NUF2, SYNPO2L, SORCS3, HOGA1, PSME3IP1, KCNJ6, INTS7, FYTTD1, NINL, DIS3L2, TRAJ22, ETFDH,
MTMR3, BLOC1S2, RRP15, BEND6, CORO2B, RGS5, CMTM3, ABL2, HERC3, NTM, RPL34-DT, GRIN2D, BCL2L11, SAP130, RICTOR, YWHAQ, AGAP1, TMEM184B, CPA2, SGCG, MAMLD1, GANC, ZNF385B, BCAP29, CDC37L1,
IL16, KIF25, LDAF1, PAX5, MTCL2, LEF1, FKBP1A, ADAM19, TMEM102, DCUN1D2, SLC51B, SUCO, NFYC, ZNG1C, TPX2, RPL15P11, AMZ2P1, MCC, VASP, PAPPA, FAM217A, SH3KBP1, EEF2K, DPP10, GATAD2B,
INPP5B, FIBP, RFFL, PPP1R12A, PGBD5, WDHD1, TTLL1, PUS7, CDC14B, PTGS1, DOCK1, GABRR1, ZNF462, AMIGO2, IL6R, RHBDD1, EXPH5, TRAF3IP3, TRBV7-9, THADA, ADAMTS6, PACSIN2, MELK, SUGCT, CYFIP1,
PRKRIP1, ADORA3, SNRPE, PLEKHA8, PLD3, RAB31, FAM156B, ENAH, SCG2, CEP68, CYB5R1, PDE9A, KCNQ3, PAX8, GMFG, STIM2, PKNOX1, KCNB1, TMEM205, TBXAS1, KANSL1, SYBU, BTG2, ECSCR, RNF187,
HEY1, PDZD2, C1QL3, CRIM1, PCDHGA11, FLAD1, GAS6-AS1, ABHD2, MYEF2, IMMP2L, RGPD2, KCTD4, ADGRB2, MOB1B, TOM1, TTLL4, ASTN1, CLDN16, NCK1, GKN1, SMIM29, CCDC68, PPP2R1B, SCN9A, PLAC1,
LOC440742, DDB1, COPZ1, MIR450A1, CHML, PCSK5, SIAH2, NBPF14, GOLGA2P2Y, CDC42EP4, MGAT5, SDK1, LRRC8B, VLDLR-AS1, HECW2, RAP1A, SLC39A8, GADL1, FZD6, MMD, SSBP3-AS1, ABCC3, LINC00886, DUSP1, NHERF2,
VPS53, ELP3, ATRNL1, SLC22A5, RNF144A, ADAR, RBBP8, ASAP3, IL22, PGAP2, SIMC1, ADHFE1, SCAF8, EIF2A, CLIC1, PPP3CA, SLTM, MAP7D3, LAMA2, GABPB1, EREG, TIAM1, MMP19, VCL, CTSS,
SRRM1, COL5A2, C1orf220, OTOGL, RUNX2, TBL1X, MRPL12, SLC2A14, CDRT4, TXLNB, C1orf87, PCDHGA6, ARHGAP25, TENM2, WDR76, SGK1, PDE11A, HSPBAP1, ZCCHC14, CHRNA9, ITGA3, MIR661, BACH1, ALG10B, RGS3,
DRC3, DPF1, TRIP12, LINC00632, MDGA1, MIR587, CDH3, DYNLRB1, MAST2, ERGIC1, AMPD3, NECTIN4, ASH1L-AS1, SPARCL1, OSBPL10, EPB41L4B, TMEM171, LETM2, ATOH8, ENOX2, P4HA1, MILR1, LPP, TINAG, METAP1D,
PHACTR4, DAAM2, STX18, HDGF, ARSG, FOXO1, TGM2, OSTF1, ACTBL2, PWWP3A, ITPRIPL1, PLAGL2, SPSB4, MAX, MT2A, BLK, STAT2, ZNF34, WNT2B, TRABD2A, PROCA1, MIR659, ARHGAP21, ACVR1, RASA2,
LRRC4, MAGI1, MSH3, REXO5, ANKFN1, MAP3K7, MAN1C1, PLA2R1, C21orf91, STIL, CDKL5, SSX2IP, TUFT1, MRPL44, MIR19B1, POP1, ANKMY1, B4GALT4, TMOD3, PLEKHA3, GLCE, SNAPC5, DOCK8, PEX14, UST,
GRAMD2B, LARP6, COL3A1, SLC9A6, TMEM170B, CALM2, SCMH1, GCM1, THUMPD3-AS1, HMGA2, FAM180A, MRAS, ZFYVE28, TENM1, PLEC, ANXA11, CLCN4, UBR2, ZMAT4, CUEDC1, FRK, HIP1R, SETBP1, NDC80, SMPD2,
XRN1, UBC, RNF220, XPO4, WHRN, SCG5, DTNBP1, COL22A1, TASL, GPR173, ATG4B, CALHM4, CDON, STK38, SNAI2, ATP11B, LINC00649, IGFBP5, ADH7, UNC5C, MIR24-1, SNORA4, FBXO10, VGLL2, RAD21-AS1,
HTR7, PLPBP, RAB40A, ATF4, RNF168, WDR13, SPSB1, KIF6, AMT, KRT6A, TRBV6-6, SNORD77, ARHGEF2, CIT, SERPINF1, B2M, UTP11, DNAJC5, FAM114A1, ANGPTL2, WFDC9, JPH1, ADPRH, RGS13, UBP1,
SASH1, SPATA31H1, HSD17B11, PTK2, PALM2AKAP2, ELMOD1, TYW1B, 28997, KIAA0408, RTL9, ARHGAP11A, NAV3, BAALC, TMEFF2, 158263, PADI2, 401123, SHANK2, SNORD43, LDLRAP1, GTF2I, DENND2B, CFAP20DC, MARCHF5, FAM193B,
POPDC2, DEK, DCAF8, PLB1, NFKBIZ, ACIN1, MINDY2, BCL6, PLTP, DNAJC17, GGA2, LINC01591, MED28, RDH8, SLC35F5, TCAIM, THRB-AS1, GABRE, CRCP, NOX4, HELZ2, TRA2B, NCK2, OPRD1, MGLL,
STK17B, SNRPA1, PLGLB2, ACTC1, TEAD1, DTWD1, E2F2, CD101, LRRC7, STAM2, MICAL1, IST1, ANXA9, ZBTB20, LUM, AMH, RPTOR, MCU, MARCHF3, CEP57L1, TGIF1, TGFB2-AS1, TRBV11-2, CTNNBIP1, SPG7,
HMGXB3, PIGK, CLMN, ASTE1, TMEM50B, FOXP1, H4C8, EFHD2, EPHB2, NAALADL2, CCSER1, UBE2D3, GZF1, TET3, SMYD1, PDE4DIP, ARL4C, NFE2L2, MSMO1, OLFML2B, PDLIM4, ANKUB1, ME3, UBE4A, THOC1,
POLA1, NEK3, PARP4, DIO1, TRIM61, PROX1, RFX3, ATXN7L1, AKAP4, TPCN1, NAA50, CCDC102B, EVA1C, ANK3, RNF181, GOLGA8IP, MIR641, GARIN1B, TAOK1, SAMD12, FAM120B, EFCAB6, PRDX2, ASB15, APOB,
MIR561, ARHGAP22, LAMA3, ST3GAL2, SEMA6A, TCF20, SHROOM4, SNAP29, PXYLP1, OTULIN, MIR26B, PRR14L, NKIRAS1, CEP78, RAB27A, PLEKHG4, SGK2, DAZL, VLDLR, LRRIQ4, USP37, TICAM1, PEAK1, RSRP1, EIF4A2
